The Cathelicidin (Cathelicidin) Family (TC 1.C.33)
==================================================

Transporter Classification Database family. Class 1: Channels/Pores; subclass 1.C: Pore-Forming Toxins (Proteins and Peptides). 12 transport systems.

1.C.33.1.1  PreProtegrin-2 (prophenin-2; PF-2; PR-2). Exerts antimicrobial activity more effectively against Gram-negative bacteria than Gram-positive bacteria. The high resolution NMR structure has been solved (Usachev et al. 2015). Its antimicrobial activities have been defined (Yasin et al. 1996, Miyasaki et al. 1997, Miyasaki et al. 1998, Cho et al. 1998). The cooperativity exhibited by the activities of this and other antimicrobial peptides has been explained as a non-linear concentration dependence characterized by a threshold and a rapid rise to saturation as the concentration exceeds the threshold (Huang 2006).
  Example: preProtegrin 2 of Sus scrofa [Mammals]
  Substrates: molecule
  Protein: P51525 - Prophenin-2 - Sus scrofa (Pig) - 1 TMS - Secreted
  PMIDs: 8262247, 7498526
  Pfam: PF00666

1.C.33.1.2  PreIndolicidin (pre-Cathelicidin-4) may function by a carrier mechanism to selectively transport anions (Rokitskaya et al., 2011). The pig (ovine) homologue (SMAP29) is the source from which ovispirin, novispirin and novicidin, which may form torroidal pores, are derived (Sawai et al. 2002). Peptides, indolicidin, aurein 1.2, magainin II, cecropin A and LL-37 all cause a general acceleration of essential lipid transport processes without altering the overall structure of the lipid membranes or creating organized pore-like structures (Nielsen et al. 2020). Rapid scrambling of the lipid composition associated with enhanced lipid transport may trigger lethal signaling processes and enhance ion transport.
  Example: PreIndolicidin of Bos taurus [Mammals]
  Substrates: molecule
  Protein: CATHL4 (P33046) - Cathelicidin-4 - Bos taurus (Bovine) - 1 TMS - Secreted
  Structures: 1G89, 1G8C, 1HR1, 1QX9, 1QXQ, 5ZVF, 5ZVN
  PMIDs: 1520337, 1537821, 12745074, 11123901
  Pfam: PF00666

1.C.33.1.3  preBactinecin Mammals preBactinecin of Ovis aries
  Substrates: molecule
  Protein: CATHL2 (P79362) - Cathelicidin-2 - Ovis aries (Sheep) - 1 TMS - Secreted
  PMIDs: 9461419
  Pfam: PF00666

1.C.33.1.4  preCathelin Mammals Cathelin of Sus scrofa
  Substrates: molecule
  Protein: P15175 - Cathelin - Sus scrofa (Pig) - Secreted
  PMIDs: 2792375, 8262248
  Pfam: PF00666

1.C.33.1.5  preMyeloid cathelicidin 1 Mammals preMyeloid cathelicidin 1 of Equus caballus
  Substrates: molecule
  Protein: O62840 - ECATH-1 - Equus caballus (Horse) - 1 TMS - Secreted
  PMIDs: 10471829
  Pfam: PF00666

1.C.33.1.6  Lipopolysaccharide (LPS) binding protein precursor Mammals LPS binding protein precursor of Oryctolagus cuniculus
  Substrates: molecule
  Protein: CAP18 (P25230) - Antimicrobial protein CAP18 - Oryctolagus cuniculus (Rabbit) - 1 TMS - Secreted
  Structures: 1LYP
  PMIDs: 1883348, 8132348, 8254193, 8313956, 7649303
  Pfam: PF00666

1.C.33.1.7  Myeloid secondary granule protein Mammals Myeloid secondary granule protein of Mus musculus
  Substrates: molecule
  Protein: Ngp (Q61903) - Neutrophilic granule protein - Mus musculus (Mouse) - Secreted
  PMIDs: 8749713
  Pfam: PF00666

1.C.33.1.8  Cathelicidin-B1; reported to be processed, and the mature C-terminal active peptide is localized to the basolateral surface of M cells where it protects against bacterial infection (Goitsuka et al., 2007).
  Example: Cathelicidin-B1 of Gallus gallus (Q5F378) [Animals]
  Substrates: molecule
  Protein: CATHB1 (Q5F378) - Cathelicidin-B1 - Gallus gallus (Chicken) - Secreted
  PMIDs: 17827276, 15642098
  Pfam: PF00666

1.C.33.1.9  Pro-protegrin-1 (PG-1) (149aas;1 N-terminal TMS) produced by porcine leukocytes. It forms an anion-selective β-sheet toroidal channel of 8 β-hairpins in a consecutive NCCN packing organization, yielding both parallel and antiparallel β-sheets (Jang et al., 2008; Capone et al., 2010). The 3-d structure is known. 97% identical to protegrin-2 (1.C.33.1.1). A model of the protein in Gram-negative bacterial membranes has been proposed (Bolintineanu et al. 2012). Protegrin peptides form octameric pores, and about 100 pores are sufficient to kill E. coli (Bolintineanu et al. 2010). The membrane-bound structure, lipid interactions, and dynamics of the arginine-rich beta-hairpin antimicrobial peptide PG-1 as studied by solid-state NMR are described by Tang and Hong 2009. Protegrin stabilizes partial lipid-forming pores (Prieto et al. 2014). A model of the protegrin-1 pore has been presented, suggesting that permeability of water through a single PG-1 pore is sufficient to cause fast cell death by osmotic lysis (Langham et al. 2008). Possibly, toroidal pore formation is driven by guanidinium-phosphate complexation, where the cationic Arg residues drag the anionic phosphate groups along as they insert into the hydrophobic part of the membrane (Tang et al. 2007). Protegrin-1 is an 18-residue beta-hairpin antimicrobial peptide (AMP) that forms transmembrane beta-barrels in biological membranes. All-atom molecular dynamics simulations of various protegrin-1 oligomers on the membrane surface and in transmembrane topologies indicated that protegrin dimers are stable, whereas trimers and tetramers break down (Lipkin et al. 2017). Tetrameric arcs remained stably inserted in lipid membranes, but the pore water was displaced by lipid molecules. Unsheared protegrin beta-barrels opened into beta-sheets that surrounded stable aqueous pores, whereas tilted barrels with sheared hydrogen bonding patterns were stable in most topologies. A third type of pore consisted of multiple small oligomers surrounding a small, partially lipidic pore. Tachyplesin (TC# 1.C.34.1.1) showed less of a tendency to oligomerize than protegrin: the octameric bundle resulted in small pores surrounded by six peptides as monomers and dimers, with some peptides returning to the membrane surface. Theus, multiple configurations of protegrin oligomers may produce aqueous pores (Lipkin et al. 2017). PG-1 can insert into membranes provided that the external electric potential is large enough to first induce a water column or a pore within the lipid bilayer membrane. The highly charged PG-1 is capable, by itself, of inducing molecular electroporation (Lai and Kaznessis 2018).
  Example: Protegrin-1 of Sus scrofa (P32194) [Animals]
  Substrates: anion
  Protein: NPG1 (P32194) - Protegrin-1 - Sus scrofa (Pig) - 1 TMS - Secreted
  Structures: 1PG1, 1ZY6
  PMIDs: 8013647, 7628604, 8335113, 8375505, 8647100, 8807886
  Pfam: PF00666

1.C.33.1.10  The LL-37 (LL37) peptide (cathelicidin) selectively permeabilizes the membranes of apoptotic human leukocytes, leaving viable cells unaffected (Björstad et al., 2009). It forms transmembrane pores (Lee et al., 2011). It is derived by proteolysis from the cathelin (FALL-39) precursor in granulocytes (Gudmundsson et al. 1996; Li et al. 2016). LL-37 interacts with lipids and shows the formation of oligomers generating fibril-like supramolecular structures on membranes before it assembles into transmembrane pores expressing a modification of the toroidal pore model (Zeth and Sancho-Vaello 2017). Stable transmembrane pore formation occurs at 2.0-10.0 mμM (Lozeau et al. 2018). LL-37 interacts with lipids and forms oligomers generating fibril-like supramolecular structures on membranes before assembling into transmembrane pores with a deviation of the toroidal pore model (Zeth and Sancho-Vaello 2017). Peptides, indolicidin, aurein 1.2, magainin II, cecropin A and LL-37 all cause a general acceleration of essential lipid transport processes without altering the overall structure of the lipid membranes or creating organized pore-like structures (Nielsen et al. 2020). Rapid scrambling of the lipid composition associated with enhanced lipid transport may trigger lethal signaling processes and enhance ion transport. Cardiolipin prevents membrane-pore formation by magainin and the human cathelicidin LL-37 in phosphatidyl glycerol membranes, and this constitutes a plausible mechanism used by bacteria such as Staphylococcus aureus to act against stress perturbations and, thereby, gain resistance to antimicrobial agents (Rocha-Roa et al. 2021).
  Example: LL-37 peptide precursor of Homo sapiens (P49913) [Animals]
  Substrates: molecule
  Protein: CAMP (P49913) - Cathelicidin antimicrobial peptide - Homo sapiens (Human) - 1 TMS - Secreted
  Structures: 2FBS, 2FBU, 2FCG, 2K6O, 2LMF, 4EYC, 2NA3, 5NMN, 5NNK, 5NNM, 5NNT, 5XNG, 5XRX, 6BIV, 6BIX, 6S6M
  OMIM: 600474
  PMIDs: 7529412, 7615076, 7890387, 8946956, 8681941, 11238224, 15489334, 16637646, 18818205
  Pfam: PF00666

1.C.33.1.11  Antimicrobial and antitumor cathelicidin 6 or BMAP27 of 158 aas and 1 or 2 TMSs. The structure and dynamics have been examined (Sahoo and Fujiwara 2016).
  Example: Cathelicidin 6 of Bos taurus (Bovine)
  Substrates: molecule
  Protein: CATHL6 (P54228) - Cathelicidin-6 - Bos taurus (Bovine) - 1 TMS - Secreted
  Structures: 2KET

1.C.33.1.12  Cathelicidin antimicrobial peptide CATH4 precursor of 172 aas and 3 or 4 TMSs, 1 or 2 near the N-terminus and 2 near the C-terminus. CATH4-type peptides alter the diffusion modes of individual lipids during the membrane-specific action of As-CATH4 peptides (Wu et al. 2023).
  Example: CATH4 of Alligator sinensis
  Protein: ASN73764.1 - cathelicidin antimicrobial peptide CATH4 precursor - Alligator sinensis - 2 TMS